pimagedine
Bos taurus, Comparative Toxicogenomics Database, MeSH C004479

Pimagedine results in decreased activity of protein:
- SAO (PMID 16019149)

Effects on cell and tissue processes:
- [pimagedine results in decreased activity of SAO protein] inhibits the reaction [Spermine results in increased apoptotic process], in Brain, Microglia, Cells, Cultured (PMID 16019149)
